Tetracycline biosynthesis in Corynebacterium tuberculostearicum
Subsystem of Corynebacterium tuberculostearicum strain DSM 44922 (BioModels MODEL2407310001), a genome-scale metabolic model of Corynebacterium tuberculostearicum. It holds 1 reaction and 1 gene.
The model assigns no subsystems; reactions are grouped by the KEGG pathway of their KEGG reaction, so a group may be only a fragment of its pathway.

1. Acetyl-CoA carboxylase (ACCOAC), EC 6.4.1.2
   Acetyl-CoA + ATP + Bicarbonate => ADP + Malonyl CoA + Phosphate  (cytosol)
   Genes: rsmD [WP_005327804_1]
   Rhea 11308, 11309; KEGG R00742; MetaNetX MNXR95219